Pathway figure: Identification and Expression Analysis of the Genes Involved in the Raffinose Family Oligosaccharides Pathway of Phaseolus vulgaris and Glycine max
Paper: Identification and Expression Analysis of the Genes Involved in the Raffinose Family Oligosaccharides Pathway of Phaseolus vulgaris and Glycine max. Ramon de Koning, et al. Plants (Basel). 2021 Jul;10(7):1465. PMC8309293, F7

Caption: Overview of the RFO metabolic pathway and corresponding genes in P. vulgaris and G. max. The galactinol- and RFO synthase genes for P. vulgaris and G. max are shown to the right of the metabolic pathway. The main expression of these genes, either in the seed or the vegetative tissue, is indicated behind the gene names and the expression level of these genes in the seed are indicated in color, ranging from red (high), orange (average) to blue (low or no expression).
